References for The Neuroligin (Nlg) Family (TC 8.A.117)

Bemben, M.A., S.L. Shipman, R.A. Nicoll, and K.W. Roche. (2015). The cellular and molecular landscape of neuroligins. Trends Neurosci 38: 496-505.
Graf, E.R., X. Zhang, S.X. Jin, M.W. Linhoff, and A.M. Craig. (2004). Neurexins induce differentiation of GABA and glutamate postsynaptic specializations via neuroligins. Cell 119: 1013-1026.
Jedlicka, P., J. Muellerleile, and S.W. Schwarzacher. (2018). Synaptic Plasticity and Excitation-Inhibition Balance in the Dentate Gyrus: Insights from Recordings in Neuroligin-1, Neuroligin-2, and Collybistin Knockouts. Neural Plast 2018: 6015753.
Jeong, J., J.D. Paskus, and K.W. Roche. (2017). Posttranslational modifications of neuroligins regulate neuronal and glial signaling. Curr Opin Neurobiol 45: 130-138.
Katzman, A. and C.M. Alberini. (2018). NLGN1 and NLGN2 in the prefrontal cortex: their role in memory consolidation and strengthening. Curr Opin Neurobiol 48: 122-130.
Maro, G.S., S. Gao, A.M. Olechwier, W.L. Hung, M. Liu, E. Özkan, M. Zhen, and K. Shen. (2015). MADD-4/Punctin and Neurexin Organize C. elegans GABAergic Postsynapses through Neuroligin. Neuron. 86: 1420-1432.
Sun, M., G. Xing, L. Yuan, G. Gan, D. Knight, S.I. With, C. He, J. Han, X. Zeng, M. Fang, G.L. Boulianne, and W. Xie. (2011). Neuroligin 2 is required for synapse development and function at the Drosophila neuromuscular junction. J. Neurosci. 31: 687-699.
Tomita, S. (2019). Molecular constituents and localization of the ionotropic GABA receptor complex in vivo. Curr Opin Neurobiol 57: 81-86. [Epub: Ahead of Print]
Tu, H., B. Pinan-Lucarré, T. Ji, M. Jospin, and J.L. Bessereau. (2015). C. elegans Punctin Clusters GABA(A) Receptors via Neuroligin Binding and UNC-40/DCC Recruitment. Neuron. 86: 1407-1419.
Wang, Y., Y.C. Zhang, K.X. Zhang, Z.Q. Jia, T. Tang, L.L. Zheng, D. Liu, and C.Q. Zhao. (2021). Neuroligin 3 from common cutworm enhances the GABA-induced current of recombinant SlRDL1 channel. Pest Manag Sci. [Epub: Ahead of Print]
Xiong, L.L., L.L. Xue, Y.J. Chen, R.L. Du, Q. Wang, S. Wen, L. Zhou, T. Liu, T.H. Wang, and C.Y. Yu. (2021). Proteomics Study on the Cerebrospinal Fluid of Patients with Encephalitis. ACS Omega 6: 16288-16296.
Zhang, B., O. Gokce, W.D. Hale, N. Brose, and T.C. Südhof. (2018). Autism-associated neuroligin-4 mutation selectively impairs glycinergic synaptic transmission in mouse brainstem synapses. J Exp Med 215: 1543-1553.